Exoc6 (MGI:MGI:1351611)
GO-CAM causal activity model. Organism: Mus musculus.

Annotated activities:
- Exoc6 acts causally upstream of or within erythrocyte differentiation (results in acquisition of features of erythrocyte) [PMID 3960859]